cyfluthrin
Gallus gallus, Comparative Toxicogenomics Database, MeSH C052570

Interactions in context:
- cyfluthrin binds to and results in increased activity of AR protein (PMID 33049310)
- cyfluthrin binds to and results in increased activity of ESR1 protein (PMID 33049310)
